Reaction: D-Altronate <-> H2O + 2-Dehydro-3-deoxy-D-gluconate (SABIO-RK)
Pathways: Metabolic pathways; Pentose and Glucuronate interconversions
KEGG Reaction: R01540
MetaNetX Reaction: MNXR138045
Rhea Reaction: 15957
MetaCyc Reaction: ALTRODEHYDRAT-RXN

Xanthomonas campestris: L-fuconate dehydratase (EC 4.2.1.68), XCC4069 (Q8P3K2). Source: Evolution of Enzymatic Activities in the Enolase Superfamily: l-Fuconate Dehydratase from Xanthomonas campestris (PMID 17144652).
  - D-Altronate => H2O + 2-Dehydro-3-deoxy-D-gluconate; recombinant; pH 8, 30 °C; kcat 0.064 s^-1, concentration(D-Altronate) 0.01 M, concentration(unknown compound) 1e-06 M